UMP biosynthesis via salvage pathway in Histophilus somni (strain 129Pt) (Haemophilus somnus)

Class: Pyrimidine metabolism

Sub-pathway: UMP from uracil
Step 1 of 1: Uracil phosphoribosyltransferase, gene upp (HS_1341), UniProt Q0I4P2, EC 2.4.2.9
  UMP + diphosphate = 5-phospho-alpha-D-ribose 1-diphosphate + uracil [RHEA:13017]
  Cofactors: Mg(2+)
  Regulation: Allosterically activated by GTP.
  Evidence for the pathway: by sequence model

Sub-pathway: UMP from uridine
Step 1 of 1: Uridine kinase, gene udk (HS_0644), UniProt Q0I2Y9, EC 2.7.1.48
  uridine + ATP = UMP + ADP + H(+) [RHEA:16825]
  cytidine + ATP = CMP + ADP + H(+) [RHEA:24674]
  Location: Cytoplasm
  Evidence for the pathway: by sequence model
